Ligand: GABA (made or released through SLC6A6+GAD2)
Organism: Homo sapiens

Receptors in cell-cell communication lists:
1. GABBR1 (Gamma-aminobutyric acid type B receptor subunit 1): listed by CellPhoneDB v5; Signaling by GABA; ligand-receptor
2. GABBR2 (Gamma-aminobutyric acid type B receptor subunit 2): listed by CellPhoneDB v5; Signaling by GABA; ligand-receptor
3. GABRA1+GABRB2: listed by CellPhoneDB v5; Signaling by GABA; ligand-receptor
4. GABRA1+GABRB2+GABRD: listed by CellPhoneDB v5; Signaling by GABA; ligand-receptor
5. GABRA1+GABRB2+GABRG2: listed by CellPhoneDB v5; Signaling by GABA; ligand-receptor
6. GABRA1+GABRB3: listed by CellPhoneDB v5; Signaling by GABA; ligand-receptor
7. GABRA1+GABRB3+GABRG2: listed by CellPhoneDB v5; Signaling by GABA; ligand-receptor
8. GABRA2+GABRB3+GABRG2: listed by CellPhoneDB v5; Signaling by GABA; ligand-receptor
9. GABRA3+GABRB3+GABRE: listed by CellPhoneDB v5; Signaling by GABA; ligand-receptor
10. GABRA3+GABRB3+GABRG2: listed by CellPhoneDB v5; Signaling by GABA; ligand-receptor
11. GABRA3+GABRB3+GABRQ: listed by CellPhoneDB v5; Signaling by GABA; ligand-receptor
12. GABRA4+GABRB2+GABRD: listed by CellPhoneDB v5; Signaling by GABA; ligand-receptor
13. GABRA4+GABRB3+GABRD: listed by CellPhoneDB v5; Signaling by GABA; ligand-receptor
14. GABRA4+GABRB3+GABRG2: listed by CellPhoneDB v5; Signaling by GABA; ligand-receptor
15. GABRA5+GABRB3+GABRG2: listed by CellPhoneDB v5; Signaling by GABA; ligand-receptor
16. GABRA6+GABRB3+GABRD: listed by CellPhoneDB v5; Signaling by GABA; ligand-receptor
17. GABRA6+GABRB3+GABRG2: listed by CellPhoneDB v5; Signaling by GABA; ligand-receptor